Organism: Streptococcus gallolyticus UCN34
Source: RegPrecise 3
Regulator type: Transcription factor
Regulation mode: repressor
Size: 4 genes in 3 operons
Method: comparative genomics reconstruction; positions are relative to the first gene's start codon

Regulated operons:
- niaX. Site: TACAGGTGTCTTGACACCTGTG at -191 (score 5.8). Genes: niaX (GALLO_0647): Substrate-specific component NiaX of predicted niacin ECF transporter.
- nadA. Site: TACAGGTGTCTTGACACCTGGC at -80 (score 5.6). Genes: nadA (GALLO_1937): Quinolinate synthetase A.
- nadB-nadC. Site: GCCAGGTGTCAAGACACCTGTA at -177 (score 4.7). Genes: nadB (GALLO_1936): L-aspartate oxidase; nadC (GALLO_1935): Quinolinate phosphoribosyltransferase [decarboxylating] (EC 2.4.2.19).

Regulon: NiaR regulon
Biological process: NAD biosynthesis
Effector: Niacin
Regulator family: NiaR
Regulator locus tag: GALLO_0646
Regulog: NiaR - Streptococcaceae
